Organism: Vibrio vulnificus (strain YJ016)

Sub-pathway: alpha-ribazole from 5,6-dimethylbenzimidazole
Step 1 of 2: Nicotinate-nucleotide--dimethylbenzimidazole phosphoribosyltransferase, gene cobT (VV1474), UniProt Q7MLF3, EC 2.4.2.21
  5,6-dimethylbenzimidazole + nicotinate beta-D-ribonucleotide = alpha-ribazole 5'-phosphate + nicotinate + H(+) [RHEA:11196]
  Function: Catalyzes the synthesis of alpha-ribazole-5'-phosphate from nicotinate mononucleotide (NAMN) and 5,6-dimethylbenzimidazole (DMB).
  Evidence for the pathway: by sequence model

Pathway: alpha-ribazole biosynthesis (nucleoside biosynthesis) in Vibrio vulnificus (strain YJ016).
